ClgR regulon
Corynebacterium aurimucosum ATCC 700975, RegPrecise 3

Biological process: Proteolysis
Effector: DNA damage
Regulator family: XRE
Regulator locus tag: cauri_1507
Regulog: ClgR - Corynebacteriaceae
Regulator type: Transcription factor
Regulation mode: activator
Size: 6 genes in 5 operons
Method: comparative genomics reconstruction; positions are relative to the first gene's start codon

Regulated operons:
- clpC. Site: GTTCGCTACCGGCGTAC at -133 (score 5.7). Genes: clpC (cauri_2229): Clp protease.
- ylbL. Site: CAACGCTGAGAGCGAAC at -47 (score 4.8). Genes: ylbL (cauri_0706): Lon-like protease with PDZ domain.
- groL2. Site: GTTCGCTTATAGCGTTC at -210 (score 5.3). Genes: groL2 (cauri_2263): Heat shock protein 60 family chaperone GroEL.
- cg0892. Site: GTTCGCTCTCAGCGTTG at 9 (score 5.3). Genes: cg0892 (cauri_0705): Conserved hypothetical protein.
- clpP1-clpP2. Site: CAACGCTCATAGCGAAC at -91 (score 4.7). Genes: clpP1 (cauri_1890): Clp protease (subunit 1); clpP2 (cauri_1889): Clp protease (subunit 2).
